MRS2 binds cardiolipin, key for mitochondrial magnesium homeostasis
GO-CAM causal activity model. Organism: Saccharomyces cerevisiae S288C.

Activities:
1. cardiolipin binding, enabled by MRS2 [direct assay: PMID 37721533]
   occurs in: mitochondrial inner membrane [PMID 10400670]
   part of: mitochondrial magnesium ion transmembrane transport [PMID 10400670, PMID 12628916]

Gene products: MRS2